OptFlux repository model iYali4: Histidine metabolism
Organism: Yarrowia lipolytica CLIB122
10 reactions and 8 genes.

reaction | equation | compartment | EC | gene rule | PMID
225: ATP phosphoribosyltransferase | ATP_C10H16N5O13P3 + PRPP_C5H8O14P3 => diphosphate_H4O7P2 + 5-phosphoribosyl-ATP_C15H19N5O20P4 | cytoplasm | 2.4.2.17 | YALI0C05170g | -
910: phosphoribosyl-ATP pyrophosphatase | H2O_H2O + 5-phosphoribosyl-ATP_C15H19N5O20P4 => H+_p+1 + diphosphate_H4O7P2 + 1-(5-phosphoribosyl)-5'-AMP_C15H23N5O14P2 | cytoplasm | 3.6.1.31 | YALI0A15950g | -
909: phosphoribosyl-AMP cyclohydrolase | H2O_H2O + 1-(5-phosphoribosyl)-5'-AMP_C15H23N5O14P2 => 1-(5-phospho-D-ribosyl)-5-[(5-phospho-D-ribosylamino)methylideneamino]imidazole-4-carboxamide_C15H21N5O15P2 | cytoplasm | 3.5.4.19 | YALI0A15950g | -
7: 1-(5-phosphoribosyl)-5-[(5-phosphoribosylamino)methylideneamino)imidazole-4-carboxamide isomerase | 1-(5-phospho-D-ribosyl)-5-[(5-phospho-D-ribosylamino)methylideneamino]imidazole-4-carboxamide_C15H21N5O15P2 => 5-[(5-phospho-1-deoxy-D-ribulos-1-ylamino)methylideneamino]-1-(5-phospho-D-ribosyl)imidazole-4-carboxamide_C15H21N5O15P2 | cytoplasm | 5.3.1.16 | YALI0F05192g | -
563: Imidazole-glycerol-3-phosphate synthase | 5-[(5-phospho-1-deoxy-D-ribulos-1-ylamino)methylideneamino]-1-(5-phospho-D-ribosyl)imidazole-4-carboxamide_C15H21N5O15P2 + L-glutamine_C5H10N2O3 => H+_p+1 + L-glutamate_C5H9NO4 + AICAR_C9H13N4O8P + D-erythro-1-(imidazol-4-yl)glycerol 3-phosphate_C6H11N2O6P | cytoplasm | 2.4.2.- | YALI0C07128g | -
538: histidinol-phosphate transaminase | L-glutamate_C5H9NO4 + 3-(imidazol-4-yl)-2-oxopropyl dihydrogen phosphate_C6H7N2O5P => 2-oxoglutarate_C5H6O5 + L-histidinol phosphate_C6H12N3O4P | cytoplasm | 2.6.1.9 | YALI0E01254g | -
537: histidinol-phosphatase | H2O_H2O + L-histidinol phosphate_C6H12N3O4P => phosphate_H3O4P + L-histidinol_C6H11N3O | cytoplasm | 3.1.3.15 | YALI0E05049g | -
536: histidinol dehydrogenase | H2O_H2O + 2 NAD_C21H27N7O14P2 + L-histidinol_C6H11N3O => 3 H+_p+1 + 2 NADH_C21H29N7O14P2 + L-histidine_C6H9N3O2 | cytoplasm | 1.1.1.23 | YALI0A15950g | -
541: hnRNP arginine N-methyltransferase | S-adenosyl-L-methionine_C15H22N6O5S + L-histidine_C6H9N3O2 => H+_p+1 + S-adenosyl-L-homocysteine_C14H20N6O5S + N(pros)-methyl-L-histidine_C7H11N3O2 | cytoplasm | 2.1.1.- | YALI0E18282g | -
564: imidazoleglycerol-phosphate dehydratase | D-erythro-1-(imidazol-4-yl)glycerol 3-phosphate_C6H11N2O6P => H2O_H2O + 3-(imidazol-4-yl)-2-oxopropyl dihydrogen phosphate_C6H7N2O5P | cytoplasm | 4.2.1.19 | YALI0E33957g | -